MNXR138629: Molybdopterin guanine dinucleotide synthase

Reaction: GTP (MNXM1103553) + Mo-molybdopterin (MNXM1104368) = diphosphate (MNXM11) + Molybdopterin guanine dinucleotide (MNXM738913)
Not balanced or not checked.
Compounds:
- GTP (MNXM1103553; chebi:37565), C10H12N5O14P3, charge -4, SMILES NC1=NC2=C(N=CN2[C@@H]2O[C@H](COP(=O)([O-])OP(=O)([O-])OP(=O)([O-])[O-])[C@@H](O)[C@H]2O)C(=O)N1
- Mo-molybdopterin (MNXM1104368; chebi:71302), C10H10MoN5O9PS2, charge -4, SMILES NC1=NC2=C(N[C@H]3C4=C(S[Mo-](=O)(=O)([O-])S4)[C@@H](COP(=O)([O-])[O-])O[C@H]3N2)C(=O)N1
- diphosphate (MNXM11; chebi:33019), HO7P2, charge -3, SMILES [H]OP(=O)([O-])OP(=O)([O-])[O-]
- Molybdopterin guanine dinucleotide (MNXM738913; biggM:mocogdp)

The same reaction in each source database:
- BiGG MOGDS (Molybdopterin guanine dinucleotide synthase): Molybdopterin guanine dinucleotide + Diphosphate = GTP C10H12N5O14P3 + H+ + Molybdenum cofactor
